Nitric oxide (NO) and ABA signaling in seeds
Seed Biology Updates – Highlights and New Discoveries in Seed Dormancy and Germination Research. Hiroyuki Nonogaki. Front Plant Sci. 2017;8:524. PMC5387071, F2

Nitric oxide (NO) and ABA signaling in seeds. (A) Indirect regulation of ABA INSENSITIVE5 (ABI5) expression by NO. The group VII ethylene response factors (ERFVIIs) induce expression of ABI5 through EBP-box cis-elements (EBPs) in its promoter region. NO promotes the N-end rule proteolysis pathway and degrade ERFVIIs, thereby reducing ABI5 expression. ABRE, ABA responsive element; PRT6, PROTEOLYSIS 6; ATE, arginyl-tRNA:protein arginyltransferase. Based on , and , ). (B) Direct regulation of ABI5 protein stability by NO. NO counteracts with ABA through the turnover of ABI5 and positively affects seed germination, which is mediated through S-nitrosylation. The thiol side chain (-SH) of the cysteine 153 (Cys153) of ABI5 (ABI5-SH) is subject to S-nitrosylation by NO, which can be provided by the endogenous donor S-nitrosoglutathione (GSNO). In this way, ABI5-SH is converted to ABI5 nitrosothiol (ABI5-SNO), which is destabilized through ubiquitination (ub) by the RING-type E3 ligase KEEP ON GOING (KEG) and degradation by the 26S proteasome pathway. This process reduces ABA signaling and positively affects seed germination and postgermination. In contrast, relatively high levels of ABA promote autophosphorylation of KEG by its own kinase domain (top-right), which destabilizes KEG through autoubiquitination and in turn stabilizes ABI5. ABI5 can also be stabilized by sumoylation (s, top-left), which prevents ubiquitination, although it makes ABI5 inactive. When Cys 153 of ABI5 is substituted by Ser 153 (bottom-left), ABI5 still functions normally, in terms of dimer formation and ABRE binding, however, ABI5 S-nitrosylation is abolished, which negatively affects germination and postgermination. Note that SNF1-related protein kinase 2 (SnRK2), which phosphorylates and activates ABI5, is also subject to S-nitrosylation (top-left). The endogenous NO scavenger hemoglobins (Hb) and the exogenous NO donor S-nitroso-N-acetyl-DL-penicillamine (SNAP) and scavenger 2-(4-carboxyphenyl)-4,4,5,5 tetramethylimidazoline-1-oxyl-3-oxide (cPTIO) are also shown with the proteasome inhibitor MG132. Based on , ), , , , , ), , , and .
